Regulon: GntR regulon
Organism: Pseudomonas stutzeri A1501
Source: RegPrecise 3
Regulator type: Transcription factor
Regulation mode: repressor
Size: 4 genes in 1 operons
Method: comparative genomics reconstruction; positions are relative to the first gene's start codon
Biological process: Gluconate utilization
Effector: Gluconate
Regulator family: LacI
Regulator locus tag: PST_2198
Regulog: GntR - Pseudomonadaceae

Regulated operons:
Operon gntKZ-gntY-gntX-gntR
  Site: GTTTGATAGCGCTAACATCC at -104 (score 4.5)
  gntKZ (PST_2201): Thermoresistant gluconokinase (EC 2.7.1.12) / Predicted gluconate TRAP family transporter DctM subunit fusion
  gntY (PST_2200): Predicted gluconate TRAP family transporter, DctQ subunit
  gntX (PST_2199): Predicted gluconate TRAP family transporter, DctP subunit
  gntR (PST_2198): Gluconate utilization transcriptional regulator GntR, LacI family
